Data on one enzyme class from the literature (BRENDA)
Reaction: 2 S-adenosyl-L-methionine + = + + +
Substrates and products in Micromonospora echinospora: 1 equivalent each of 5'-deoxyadenosine and S-adenosyl-homocysteine are produced for each methylation reaction catalyzed by GenK. The S-methyl group from S-adenosyl-L-methionine is transferred to cobalamin and the aminoglycoside product during the course of the reaction. H atom abstraction from C6' of GenX2 is stereoselective for the pro-R site [Kim 2013]; no substrates: 6'-fluorogentamicin X2, 6'-O-methylgentamicin X2, 5'-fluorogentamicin X2 [Kim 2013]; S-adenosyl-L-methionine + gentamicin X2 -> S-adenosyl-L-homocysteine + G418 [Kim 2013]
Cofactors in Micromonospora echinospora: 4Fe-4S-center (enzyme harbors a single [4Fe-4S] cluster per monomer. 3.5 equivalents of iron and 3.8 equivalents of sulfide are bound to each GenK monomer) [Kim 2013]; Cobalamin [Kim 2013]; methylcobalamin (activity is nearly maximized in the presence of 1 mM methylcobalamin) [Kim 2013]
Cloning in Micromonospora echinospora: expression in Escherichia coli [Kim 2013]

Enzyme: EC 2.1.1.B120: gentamin X2 methyltransferase.
Synonyms: GenK, gentamicin C-methyltransferase
MetaCyc pathways: gentamicin biosynthesis
Protein in Micromonospora echinospora: A0A0K0K526 [Kim 2013]

References:
[Kim 2013] Kim, H.J.; McCarthy, R.M.; Ogasawara, Y.; Liu, Y.; Mansoorabadi, S.O.; LeVieux, J.; Liu, H. GenK-catalyzed C-6' methylation in the biosynthesis of gentamicin isolation and characterization of a cobalamin-dependent radical SAM enzyme (2013), J. Am. Chem. Soc., 135, 8093-8096 .